Pathway figure: ClueGO plug-in, in terms of biological process and biochemical pathway process annotations, revealed biological terms which were associated with the 7 hub-bottlenecks (see )
Paper: Assessment of the Microbiome Role in Skin Protection Against UV Irradiation Via Network Analysis. Mohammad Hossein Heidari, et al. J Lasers Med Sci. 2020 Summer;11(3):238-242. PMC7369546, F4
Possible Homo sapiens genes, matched automatically to the figure's text: MMP9, TNF, IL10, IL6, CXCL2, CXCL1

Caption: ClueGO plug-in, in terms of biological process and biochemical pathway process annotations, revealed biological terms which were associated with the 7 hub-bottlenecks (see ). The statistical setting is as follows: gene per term: 2; gene percentage: 2; grouping cut-off score ≥ 0.5; and P value ≤ 0.05. Six clusters including “positive regulation of smooth muscle cell proliferation”, “amoebiasis”, “legionellosis”, “regulation of mononuclear cell migration”, “IL17 signaling pathway”, and “IL10 signaling” were identified. The determined biological terms can be considered as a tool to screen the related genes. The action roles of the 7 central nodes are illustrated in . Except for CXCLs, activation is the prominent action between the other genes. Associated cellular components for the 7 central genes are shown in . As it is depicted in , the critical genes are related to the extracellular, plasma membrane, and intracellular components. TNF and IL6 are linked to all components while IL10 and CXCL2 are related to the extracellular component.
